A compound

Properties:
* Formula: C26H42O8
* Exact mass: 482.2880
* Mol weight: 482.61

Classification:
* Lipids > PR  Prenol lipids > PR01 Isoprenoids > PR0104 C20 isoprenoids (diterpenes) > PR010435 Fusicoccane diterpenoids
* Phytochemical compounds > Terpenoids > Diterpenoids (C20) > Others

The compound described above: Fusicoccin H
KEGG compound C09093

Cross-references:
* CAS: 50906-51-9
* PubChem: 11285
* ChEBI: 5200
* KNApSAcK: C00003427
* J-GLOBAL: J9.754C
